# Roquinimex (USAN/INN)
KEGG drug D05756

## Properties
* Formula: C18H16N2O3
* Exact mass: 308.1161
* Mol weight: 308.33

## Efficacy
* Angiogenesis inhibitor, Immunomodulator, Biological response modifier

## Classification
* Anatomical Therapeutic Chemical (ATC) classification > L ANTINEOPLASTIC AND IMMUNOMODULATING AGENTS > L03 IMMUNOSTIMULANTS > L03A IMMUNOSTIMULANTS > L03AX Other immunostimulants > L03AX02 Roquinimex

## Comment
* ATC code: L03AX02

## Cross-references
* CAS: 84088-42-6
* PubChem: 47207417
* LigandBox: D05756
* NIKKAJI: J22.908C
